2-deoxy-D-ribose 1-phosphate degradation in Lactococcus lactis subsp. lactis (strain IL1403) (Streptococcus lactis)

Class: Carbohydrate degradation

Sub-pathway: D-glyceraldehyde 3-phosphate and acetaldehyde from 2-deoxy-alpha-D-ribose 1-phosphate
Step 1 of 2: Phosphopentomutase, gene deoB (LL0929), UniProt Q9CH12, EC 5.4.2.7
  2-deoxy-alpha-D-ribose 1-phosphate = 2-deoxy-D-ribose 5-phosphate [RHEA:27658]
  alpha-D-ribose 1-phosphate = D-ribose 5-phosphate [RHEA:18793]
  Cofactors: Mn(2+)
  Location: Cytoplasm
  Function: Isomerase that catalyzes the conversion of deoxy-ribose 1-phosphate (dRib-1-P) and ribose 1-phosphate (Rib-1-P) to deoxy-ribose 5-phosphate (dRib-5-P) and ribose 5-phosphate (Rib-5-P), respectively.
  Evidence for the pathway: by sequence model
Step 2 of 2: Deoxyribose-phosphate aldolase, gene deoC (LL1440), UniProt Q9CFM7, EC 4.1.2.4
  2-deoxy-D-ribose 5-phosphate = D-glyceraldehyde 3-phosphate + acetaldehyde [RHEA:12821]
  Location: Cytoplasm
  Function: Catalyzes a reversible aldol reaction between acetaldehyde and D-glyceraldehyde 3-phosphate to generate 2-deoxy-D-ribose 5-phosphate.
  Evidence for the pathway: by sequence model
